Subunit: FN1
Organism: Homo sapiens

Complexes listed under this subunit:
- FN1/SDC4: FN1, SDC4 [SIGNOR]
- FN1 x2, LCN2 x2 [PDB; PDB:5n48, PDB:4gh7, PDB:5n47]
- FN1-TGM2 complex: FN1, TGM2 [CORUM, Compleat; PMID 10684262]
- APOL1 complex B (APOL1, APOA1, HPR, FN1, IGHM): APOL1, HPR, IGHM, APOA1, FN1 [CORUM; PMID 26586272]
- fibrinogen complex: FGA, FGB, FGG, FN1, THBS1, SERPINF2, FGL1, FGL2 [Compleat; PMID 17317851, 3997886, 7642106, 8390249]
- Fibronectin complex: FN1 x2 [ComplexPortal, PDB; PMID 20541508, 14755292, 15292204, 12524220; PDB:5dft, PDB:6xay, PDB:2ck2, PDB:5j6z, PDB:3m7p, PDB:8peq, PDB:6msv, PDB:4lxo]